Possible mechanism of anticancer activity of SnO2-ZnO/rGO NCs
SnO2-Doped ZnO/Reduced Graphene Oxide Nanocomposites: Synthesis, Characterization, and Improved Anticancer Activity via Oxidative Stress Pathway. Maqusood Ahamed, et al. Int J Nanomedicine. 2021;16:89-104. PMC7802795, Figure 13

Automatic matches of the figure's words to Homo sapiens gene names (unchecked): NPS, CASP3, CAT
